Relations of Homo sapiens HLA-DRB3 in Comparative Toxicogenomics Database, through Pathway Commons

HLA-DRB3 is affected by 17beta-estradiol [PMID 17404688]; Lactic Acid [PMID 30851411]; Selenium [PMID 19244175]; Vitamin E [PMID 19244175]; ceric oxide [PMID 24821434]; iopromide [PMID 25811541]; lovastatin [PMID 25811541]; progesterone [PMID 17404688].